Chorismate biosynthesis in Anaeromyxobacter dehalogenans (strain 2CP-C)

Class: Metabolic intermediate biosynthesis

Sub-pathway: chorismate from D-erythrose 4-phosphate and phosphoenolpyruvate
Step 4 of 7: Shikimate dehydrogenase (NADP(+)), gene aroE (Adeh_0185), UniProt Q2IMC7, EC 1.1.1.25
  shikimate + NADP(+) = 3-dehydroshikimate + NADPH + H(+) [RHEA:17737]
  Evidence for the pathway: by sequence model
Step 6 of 7: 3-phosphoshikimate 1-carboxyvinyltransferase, gene aroA (Adeh_0184), UniProt Q2IMC8, EC 2.5.1.19
  3-phosphoshikimate + phosphoenolpyruvate => 5-O-(1-carboxyvinyl)-3-phosphoshikimate + phosphate [RHEA:21256]
  Location: Cytoplasm
  Evidence for the pathway: by sequence model
Step 7 of 7: Chorismate synthase, gene aroC (Adeh_0186), UniProt Q2IMD4, EC 4.2.3.5
  5-O-(1-carboxyvinyl)-3-phosphoshikimate = chorismate + phosphate [RHEA:21020]
  Cofactors: FMNH2
  Evidence for the pathway: by sequence model
